TRAF4 (Homo sapiens): relations recorded in Comparative Toxicogenomics Database
This database curates links between chemicals and genes. Its gene-to-gene pairs are inferred by rule, often only because both genes are linked to the same chemical, so the cited papers may not show a direct effect.

TRAF4 has its expression controlled by ESR1 [PMID 18310284]; ESR2 [PMID 18310284].
TRAF4 is affected by 3,3'-diindolylmethane [PMID 22514694]; Arsenic Trioxide [PMID 17530438]; Glyphosate [PMID 17984146]; N(alpha)-methyl-L-tryptophan [PMID 31054353]; Nor-9-carboxy-delta9-THC [PMID 30521419]; Selenium [PMID 19244175]; Vitamin E [PMID 19244175]; Zinc deficiency [PMID 18593933]; acrylamide [PMID 32763439]; aristolochic acid A [PMID 33212167]; benzo[a]pyrene [PMID 20064835, 27901495, 30453624]; benzo[a]pyrene diol epoxide I [PMID 34454013]; calcitriol [PMID 16002434]; capsaicin [PMID 19502594]; cisplatin [PMID 19561079, 27392435, 27594783]; clothianidin [PMID 29044138]; coumestrol [PMID 18310284]; cyclosporin A [PMID 25562108]; divanadium pentaoxide [PMID 17459161]; ethanol [PMID 28986285]; ethyl methanesulfonate [PMID 23649840]; folic acid [PMID 16361273]; formaldehyde [PMID 23649840]; hydroquinone [PMID 15452088]; lead(0) [PMID 28903495].
TRAF4 is affected by leflunomide [PMID 28988120]; metformin [PMID 29309887]; methyl methanesulfonate [PMID 23649840]; methylmercury chloride [PMID 28001369]; nickel atom [PMID 25583101]; o-anisidine [PMID 28089782]; paclitaxel [PMID 29309887]; paracetamol [PMID 21420995]; paraquat [PMID 18836921, 32680482]; quercetin [PMID 21632981]; sodium dodecyl sulfate [PMID 31734321]; tert-butyl hydroperoxide [PMID 27509014]; urethane [PMID 28818685]; valproic acid [PMID 20546886, 23179753, 25979313].